Pathway figure: Molecular targets and intervention points of autophagy inhibitorsSmall-molecule inhibitors interfere with autophagy at distinct stages through specific molecular targets
Paper: Targeting autophagy in dysfunctional tumor vasculature. Qian Lin, et al. iScience. 2025 Dec 19;28(12). PMC12718167, F4
Automatic matches of the figure's words to Homo sapiens gene names (unchecked): TSN, SND1, ATG4B, DNAH8, PIK3CA, PIK3CB, PIK3CD, PIK3CG, PIK3R3, PIK3R4, PIK3R5, PIK3R6, PIK3R1, PIK3R2

Caption: Molecular targets and intervention points of autophagy inhibitorsSmall-molecule inhibitors interfere with autophagy at distinct stages through specific molecular targets. Early-stage inhibitors targeting ULK1 complex, PI3K complex, and ATG4B block autophagosome formation during the initiation, nucleation, and elongation phases. Mid-stage inhibitors targeting V-ATPase prevent autophagosome-lysosome fusion. Late-stage inhibitors targeting lysosomal acidification and proteolytic activity impair cargo degradation within autolysosomes. These interventions collectively represent key regulatory points for pharmacological modulation of the autophagy pathway
